Curated chemical-gene interactions, Comparative Toxicogenomics Database
Organism: Platichthys flesus

The compound results in increased expression of mRNA:
- ACTR3, APEX1, ATAD1, B2M, BHMT, C9, CDC73, CFB, CFI, CHPT1, CLDN15, CNOT10, COMTD1, COX4I2, CSF3, CYP2K5, DNAJB1, DNAJC1, DPP3, EIF3B, F2, FBXL5, FUNDC1, GAPDH, GATA6, GRTP1, H2AZ2, HADH, HDAC1, HLA-DRB5, HNMT, HSP7C, HSPBP1, IDH3A, IMPA1, ITIH3, LRG1, LSM12, MAN1C1, MKNK2, MSMB, MYCBP, NARS1, NDUFA5, NHP2, NPM1, PABPC1, PES1, POLR1D, PPP1CA, PPP6R2, PRMT1, PSMA1, PSMB7, PSMD12, RBM39, RBP2, RPL18, RPL7A, RPS10, RPS14, RPS15A, RPS3A, SELENOF, SEPHS2, SLC25A3, SNRNP27, SOD1, SRSF11, SSR3, STIP1, TCP1, TCRA, TOMM20, UBA52 (PMID 18804290)
- CYP1A (PMID 17686537)

The compound results in decreased expression of mRNA:
- ACTB, ADD3, AGXT, AMBP, AMPD1, APOA1, APOC1, APOC2, APOD, ATP6V0E1, BRD3, CATS, CBLIF, CBS, CD59, CDA, CELA2A, CETP, CHCHD3, CIZ1, COX1, COX5B, COX6C, CP, CPNE3, CYP3A4, CYTB, DARMIN.L, DDX27, EIF3E, F7, FABP3, FGA, FGB, FKBP15, FXYD3, GCSH, GUK1, HBA1, HSD17B12B, LAMTOR2, LECT2, MGST3, MR1, MRPS6, MYL12A, NAA10, OAZ1, PARP14, PECR, PLAC8, PMT, PPA2, PRF1, PWWP3A, RB1CC1, REEP5, RPL31, S100A13, S100A14, SPCS3, SRSF2, SRSF3, TAF10, TCN2, TUBA1A, UBE2R2, UPP2, VAMP8, ZNF234 (PMID 18804290)

The compound affects the expression of mRNA:
- ALDH2, CYP1A, FGG, HS90B, NPTX1, TMED10, TSPAN8 (PMID 18804290)

Compound: Chlorodiphenyl (54% Chlorine) (MeSH D020111)
